Automatic matches of the figure's words to Homo sapiens gene names (unchecked): IL1B, IL1R1, SYK, NLRP3

Caption: Cell signaling pathways activated in acute inflammation induced by carbon nanotubes (CNTs). NF-κB signaling is activated by CNTs and upregulates the expression of a variety of pro-inflammatory cytokines, such as TNF-α, IL-1α, and IL-1β, which in turn activate this signaling pathway. IL-1R signaling is shown to play a critical role in promoting CNT-induced acute inflammation in the lung, which is activated by IL-1α and IL-1β. NLRP3 inflammasome signaling is activated by CNTs and generates mature IL-1β and IL-18 for secretion and function. These three pathways represent the molecular basis for CNT-triggered acute inflammation.
Paper: Signaling Pathways Implicated in Carbon Nanotube-Induced Lung Inflammation. Jie Dong. Front Immunol. 2020;11:552613. PMC7775612, F2
Pathway figure: Cell signaling pathways activated in acute inflammation induced by carbon nanotubes (CNTs)
